Organism: Xenopus laevis (African clawed frog)

Sub-pathway: protoheme from protoporphyrin-IX
Step 1 of 1: Ferrochelatase, mitochondrial, gene fech, UniProt O57478, EC 4.98.1.1
  protoporphyrin IX + Fe(2+) => heme b + 2 H(+) [RHEA:22584] PMID:9808757
  Cofactors: [2Fe-2S] cluster
  Location: Mitochondrion inner membrane; Peripheral membrane protein; Matrix side
  Function: Catalyzes the ferrous insertion into protoporphyrin IX.
  Evidence for the pathway: experimental (PMID:9808757)

Pathway: protoheme biosynthesis (porphyrin-containing compound metabolism) in Xenopus laevis (African clawed frog).
